Estrone glucuronide (cpd08015) in ModelSEED biochemistry

formula C24H29O8, charge -1, mass 445.0; SMILES C[C@]12CC[C@@H]3c4ccc(O[C@@H]5O[C@H](C(=O)[O-])[C@@H](O)[C@H](O)[C@H]5O)cc4CC[C@H]3[C@@H]1CCC2=O; InChIKey FJAZVHYPASAQKM-JBAURARKSA-M

Synonyms: 17-oxoestra-1,3,5(10)-trien-3-yl beta-D-glucopyranosiduronate; Estrone 3-glucuronide; Estrone beta-D-glucuronide; estrone 3-O-(beta-D-glucuronate)

KEGG C11133; ChEBI 136634; BiGG estroneglc

Formed in:
- UDPglucuronate + Estrone => UDP + H+ + Estrone glucuronide (rxn01697, EC 2.4.1.17)
Consumed in:
- 3-phosphoadenylylsulfate + Estrone glucuronide <=> Adenosine 3-5-bisphosphate + H+ + estrone 3-O-(3-sulfo-beta-D-glucuronate) (rxn56574)